Curated chemical-gene interactions, Comparative Toxicogenomics Database
Organism: Homo sapiens

The compound results in increased expression of mRNA:
- GCLC, HMOX1, NFE2L2, NQO1, SRXN1 (PMID 35842135)

The compound results in increased expression of protein:
- NFE2L2 (PMID 35842135)

Interactions in context:
- 4-aminobenzhydrazide inhibits the reaction [MPO protein results in increased oxidation of the compound] (PMID 25614581)
- 4-aminobenzhydrazide inhibits the reaction [[MPO protein results in increased oxidation of the compound] which results in increased chemical synthesis of Cyanides] (PMID 25614581)
- Acetylcysteine promotes the reaction [MPO protein results in increased oxidation of the compound] (PMID 25614581)
- Acetylcysteine promotes the reaction [[MPO protein results in increased oxidation of the compound] which results in increased chemical synthesis of Cyanides] (PMID 25614581)
- Cysteine promotes the reaction [MPO protein results in increased oxidation of the compound] (PMID 25614581)
- Cysteine promotes the reaction [[MPO protein results in increased oxidation of the compound] which results in increased chemical synthesis of Cyanides] (PMID 25614581)
- Glutathione promotes the reaction [MPO protein results in increased oxidation of the compound] (PMID 25614581)
- Glutathione promotes the reaction [[MPO protein results in increased oxidation of the compound] which results in increased chemical synthesis of Cyanides] (PMID 25614581)
- Hydrogen Peroxide promotes the reaction [MPO protein results in increased oxidation of the compound] (PMID 25614581)
- Hydrogen Peroxide promotes the reaction [[MPO protein results in increased oxidation of the compound] which results in increased chemical synthesis of Cyanides] (PMID 25614581)
- Indomethacin inhibits the reaction [MPO protein results in increased oxidation of the compound] (PMID 25614581)
- Indomethacin inhibits the reaction [[MPO protein results in increased oxidation of the compound] which results in increased chemical synthesis of Cyanides] (PMID 25614581)
- MPO protein results in increased oxidation of the compound (PMID 25614581)
- [MPO protein results in increased oxidation of the compound] which results in increased chemical synthesis of Cyanides (PMID 25614581)
- Penicillamine promotes the reaction [MPO protein results in increased oxidation of the compound] (PMID 25614581)
- Penicillamine promotes the reaction [[MPO protein results in increased oxidation of the compound] which results in increased chemical synthesis of Cyanides] (PMID 25614581)
- Potassium Chloride promotes the reaction [MPO protein results in increased oxidation of the compound] (PMID 25614581)
- Potassium Chloride promotes the reaction [[MPO protein results in increased oxidation of the compound] which results in increased chemical synthesis of Cyanides] (PMID 25614581)
- Sodium Azide inhibits the reaction [MPO protein results in increased oxidation of the compound] (PMID 25614581)
- Sodium Azide inhibits the reaction [[MPO protein results in increased oxidation of the compound] which results in increased chemical synthesis of Cyanides] (PMID 25614581)
- Sodium Hypochlorite promotes the reaction [MPO protein results in increased oxidation of the compound] (PMID 25614581)
- Sodium Hypochlorite promotes the reaction [[MPO protein results in increased oxidation of the compound] which results in increased chemical synthesis of Cyanides] (PMID 25614581)
- NFE2L2 protein affects the susceptibility to the compound (PMID 35842135)

Effects on cell and tissue processes:
- the compound results in decreased cellular metabolic process, in HaCaT Cells (PMID 35842135)
- NFE2L2 protein affects the reaction [the compound results in decreased cellular metabolic process], in HaCaT Cells (PMID 35842135)
- the compound affects glutathione metabolic process, in HaCaT Cells (PMID 35842135)
- [the compound affects glutathione metabolic process] which results in increased abundance of Glutathione, in HaCaT Cells (PMID 35842135)
- the compound affects reactive oxygen species metabolic process, in HaCaT Cells, Intracellular Space (PMID 35842135)
- [the compound affects reactive oxygen species metabolic process] which results in increased abundance of Reactive Oxygen Species, in HaCaT Cells, Intracellular Space (PMID 35842135)

Compound: dibromoacetonitrile (MeSH C051715)
